DNA ligase III-XRCC1 complex

Organism: Homo sapiens

Subunits:
DNA ligase 3 (LIG3, UniProt P49916), EC 6.5.1.1. Interacts with DNA-repair protein XRCC1 and can correct defective DNA strand-break repair and sister chromatid exchange following treatment with ionizing radiation and alkylating agents.
DNA repair protein XRCC1 (XRCC1, UniProt P18887). Corrects defective DNA strand-break repair and sister chromatid exchange following treatment with ionizing radiation and alkylating agents.